Organism: Homo sapiens
Type: enzyme
EC: 2.4.1.145
Location: Alpha-1; 3-mannosyl-glycoprotein 4-beta-N- acetylglucosaminyltransferase A soluble form:Secreted
General function: Involved in transferase activity, transferring hexosyl groups
Specific function: Glycosyltransferase that participates in the transfer of N-acetylglucosamine (GlcNAc) to the core mannose residues of N-linked glycans. Catalyzes the formation of the GlcNAcbeta1-4 branch on the GlcNAcbeta1-2Manalpha1-3 arm of the core structure of N-linked glycans. Essential for the production of tri- and tetra-antennary N-linked sugar chains. Involved in glucose transport by mediating SLC2A2/GLUT2 glycosylation, thereby controlling cell-surface expression of SLC2A2 in pancreatic beta cells.
Domains: Glyco_transf_54 (PF04666)

## Reactions
Uridine diphosphate-N-acetylglucosamine + 3-(2-(N-acetyl-beta-D-glucosaminyl)-alpha-D-mannosyl)-beta-D-mannosyl-R = Uridine 5'-diphosphate + 3-(2,4-bis(N-acetyl-beta-D-glucosaminyl)-alpha-D-mannosyl)-beta-D-mannosyl-R (experimental data)
UDP-N-acetyl-D-glucosamine+ = UDP+ (experimental data; R05987)

## Pathways
N-Glycan biosynthesis (map00510); protein glycosylation

## Associated metabolites
Uridine diphosphate-N-acetylglucosamine; Uridine 5'-diphosphate

## Gene Ontology
Biological process: N-glycan processing; post-translational protein modification; protein N-linked glycosylation via asparagine
Cellular component: Golgi membrane; extracellular region; integral to membrane
Component: membrane; cell part
Function: catalytic activity; transferase activity, transferring hexosyl groups; transferase activity; transferase activity, transferring glycosyl groups
Molecular function: metal ion binding; alpha-1,3-mannosylglycoprotein 4-beta-N-acetylglucosaminyltransferase activity
Process: metabolic process; primary metabolic process; carbohydrate metabolic process

## References
PMID 15815621, PMID 15489334, PMID 10024668, PMID 10463590, PMID 16434023, PMID 17006639

Protein: Alpha-1,3-mannosyl-glycoprotein 4-beta-N-acetylglucosaminyltransferase A (gene MGAT4A, UniProt Q9UM21, HMDBP06336, locus 2q12); also called Alpha-1,3-mannosyl-glycoprotein 4-beta-N-acetylglucosaminyltransferase A soluble form, GlcNAc-T IVa, GnT-IVa, N-acetylglucosaminyltransferase IVa, N-glycosyl-oligosaccharide-glycoprotein N-acetylglucosaminyltransferase IVa, UDP-N-acetylglucosamine: alpha-1,3-D-mannoside beta-1,4-N-acetylglucosaminyltransferase IVa